The Transmembrane protein 139 (TMEM139) Family (TC 8.A.60)

Transporter Classification Database family. Class 8: Accessory Factors Involved in Transport; subclass 8.A: Auxiliary transport proteins.

Human kidney anion exchanger 1 (kAE1) mediates Cl-/HCO3- exchange at the basolateral membrane of acid-secreting alpha-intercalated cells. Mutations in the SLC4A1 gene, encoding kAE1 (TC# 2.A.31.1.1), are associated with distal renal tubular acidosis (dRTA). Several studies have shown that impaired trafficking of the mutant kAE1 is an important molecular mechanism underlying the pathogenesis of dRTA. TMEM139 interacts with kAE1. Suppression of endogenous TMEM139 by small interfering RNA (siRNA) and over-expression of TMEM139 in HEK293T cells reduced and increased membrane localization of kAE1, respectively (Nuiplot et al. 2015). Thus, TMEM139 interacts with kAE1 and promotes its intracellular trafficking.